PdxW - Comamonadaceae
Comamonadaceae, RegPrecise 3

Biological process: Pyridoxine/pyridoxal homeostasis
Effector: Pyridoxal-5-phosphate
Regulator family: GntR/MocR
Regulator type: Transcription factor
Genomes: Delftia acidovorans SPH-1 (1 genes); Variovorax paradoxus S110 (1 genes)
Most common sites: CGTGGCACCAT-(13)-TATGGCGCTTT-(2)-ATGATGCCACG, CGTGGCACCAT-(13)-CGTGGCGCTTC-(2)-GTGGCGCCACG

Regulated gene orthologs, most conserved first:
- PF00583 (GCN5-related N-acetyltransferase (GNAT) domain): 2 of 2 genomes (Daci_2818, Vapar_3857)
